POLG2 (polymerase (DNA directed), gamma 2, accessory subunit)
Signalling relations curated in SPIKE. Organism: Homo sapiens.

- Member of: mitochondrial POLG (complex)
- Interacts with: MDP1 [PMID 16263719]; POLG (Y2H) [PMID 17145710, 17762861]